Pathway figure: Role of Chronic Physical Exercise as a Treatment in the Development of Vitiligo
Paper: Potential Role of Chronic Physical Exercise as a Treatment in the Development of Vitiligo. Elias de França, et al. Front Physiol. 2022;13:843784. PMC8960951, F4

Caption: Potential role of chronic PE on redox system in vitiligo patients. Muscle contraction and mitochondrial activity produce large amounts of hydrogen peroxide during physical exercise, acting as an activation signal for the NF-κB, Nrf2, and, PGC1-α metabolic pathway downstream. ATP degradation and calcium release caused by muscle contraction also significantly induce the AMP/AMPK/PGC1-α axis. During acute exercise, gene transcription of EAS enzymes is significantly induced by the NF-κB and Nrf2o pathways; genes encode enzymes in the pentose phosphate pathway (i.e., for NADPH synthesis) is induced by the Nrf2 pathway; mitochondrial gene transcription is induced by the NF-κB, Nrf2, and PGC1-α pathways. Only chronic physical exercise will significantly induce the synthesis of mitochondria, EAS enzymes, and NADPH synthesis. Muscle contraction also releases a large amount of IL-6 and hydrogen peroxide to the extracellular medium, which may exert systemic signaling. Future research is needed to identify whether IL-6 and hydrogen peroxide from muscle tissue can exert significant signaling in the epidermis. Also, further research will be needed to assess whether the increase in mitochondria in muscle tissue can buffer the ROS produced by melanocytes in the epidermis of patients with vitiligo and whether this has clinical relevance. ADP, adenosine diphosphate; AMP, adenosine monophosphate; AMPK, adenosine monophosphate-activated protein kinase; ATP, adenosine triphosphate; H2O2, hydrogen peroxide; NF-κB, nuclear factor kappa-light-chain-enhancer of activated B cells; Nrf2, Nuclear factor-erythroid factor 2-related factor 2; IL-6, interleukin-6; NOX2, NADPH oxidase isoform 2; PE, physical exercise; ROS, reactive oxygen species.
